AI literacy and psychosocial factors shaping Chinese university students’ attitudes and behavioral intentions toward generative AI use
AI literacy and psychosocial factors shaping Chinese university students’ attitudes and behavioral intentions toward generative AI use. Yinguang Sun, et al. BMC Psychol. 2026;14(NA). PMC12910887, F1

Research model and hypothesis pathways

Text mining of the figure suggests these Homo sapiens genes: H1-0, H1-2, H1-3, H1-4
